Organism: Bacteroides cellulosilyticus DSM 14838
Source: RegPrecise 3
Regulator type: Transcription factor
Regulation mode: repressor
Size: 2 genes in 1 operons
Method: comparative genomics reconstruction; positions are relative to the first gene's start codon

Regulated operons:
- feoB-BF1354. Site: ATTTAAAAACAATCTAAAT at -81 (score 6.4). Genes: feoB (BACCELL_04006): Ferrous iron transport protein B; BF1354 (BACCELL_04007): hypothetical protein.

Regulon: Fur regulon
Biological process: Iron homeostasis
Effector: Iron ion, (Fe2+)
Regulator family: FUR
Regulator locus tag: BACCELL_05650
Regulog: Fur - Bacteroidaceae
